Cholesterol metabolism in Mycobacterium bovis (strain ATCC BAA-935 / AF2122/97)

Class: Steroid metabolism

Member: Medium/long-chain-fatty-acid--CoA/3-oxocholest-4-en-26-oate--CoA ligase, gene fadD19 (BQ2027_MB3544C), UniProt Q7TWB7, EC 6.2.1.2, 6.2.1.3, 6.2.1.42
  a medium-chain fatty acid + ATP + CoA = a medium-chain fatty acyl-CoA + AMP + diphosphate [RHEA:48340]
  a long-chain fatty acid + ATP + CoA = a long-chain fatty acyl-CoA + AMP + diphosphate [RHEA:15421]
  (25S)-3-oxocholest-4-en-26-oate + ATP + CoA = (25S)-3-oxocholest-4-en-26-oyl-CoA + AMP + diphosphate [RHEA:29291]
  Function: Catalyzes the activation of medium/long-chain fatty acids as acyl-coenzyme A (acyl-CoA), which are then transferred to the multifunctional polyketide synthase (PKS) type III for further chain extension. Also involved in the degradation of cholesterol via the degradation of the side chains of C-24 branched-chain sterols. Catalyzes the ATP-dependent CoA thioesterification of the sterol 3-oxocholest-4-en-26-oate to yield 3-oxocholest-4-en-26-oyl-CoA.
  Evidence for the pathway: by similarity
